# MPP+ to electron transfer in Complex I
KEGG network element N01044, Homo sapiens
Type: Env factor

Definition
MPP+ -| CxI -> Q

Steps
(1) MPP+ (1-Methyl-4-phenylpyridinium) inhibits CxI (MT-ND1+MT-ND2+MT-ND3+MT-ND4+MT-ND5+MT-ND6+NDUFS1+NDUFS2+NDUFS3+NDUFS4+NDUFS5+NDUFS6+NDUFS7+NDUFS8+NDUFV1+NDUFV2+NDUFV3+NDUFA1+NDUFA2+NDUFA3+COXFA4+NDUFA5+NDUFA6+NDUFA7+NDUFA8+NDUFA9+NDUFA10+NDUFAB1+NDUFA11+NDUFA12+NDUFA13+NDUFB1+NDUFB2+NDUFB3+NDUFB4+NDUFB5+NDUFB6+NDUFB7+NDUFB8+NDUFB9+NDUFB10+NDUFB11+NDUFC1+NDUFC2).
(2) CxI leads to Q (Ubiquinone).

Perturbants
* C11310 (MPP+)  1-Methyl-4-phenylpyridinium

Metabolites
* Ubiquinone (C00399)

Genes
* ND1; NADH dehydrogenase, subunit 1 (complex I) (GeneID 4535)
* ND2; MTND2 (GeneID 4536)
* ND3; NADH dehydrogenase, subunit 3 (complex I) (GeneID 4537)
* ND4; NADH dehydrogenase, subunit 4 (complex I) (GeneID 4538)
* ND5; NADH dehydrogenase, subunit 5 (complex I) (GeneID 4540)
* ND6; NADH dehydrogenase, subunit 6 (complex I) (GeneID 4541)
* NDUFS1; NADH:ubiquinone oxidoreductase core subunit S1 (GeneID 4719)
* NDUFS2; NADH:ubiquinone oxidoreductase core subunit S2 (GeneID 4720)
* NDUFS3; NADH:ubiquinone oxidoreductase core subunit S3 (GeneID 4722)
* NDUFS4; NADH:ubiquinone oxidoreductase subunit S4 (GeneID 4724)
* NDUFS5; NADH:ubiquinone oxidoreductase subunit S5 (GeneID 4725)
* NDUFS6; NADH:ubiquinone oxidoreductase subunit S6 (GeneID 4726)
* NDUFS7; NADH:ubiquinone oxidoreductase core subunit S7 (GeneID 374291)
* NDUFS8; NADH:ubiquinone oxidoreductase core subunit S8 (GeneID 4728)
* NDUFV1; NADH:ubiquinone oxidoreductase core subunit V1 (GeneID 4723)
* NDUFV2; NADH:ubiquinone oxidoreductase core subunit V2 (GeneID 4729)
* NDUFV3; NADH:ubiquinone oxidoreductase subunit V3 (GeneID 4731)
* NDUFA1; NADH:ubiquinone oxidoreductase subunit A1 (GeneID 4694)
* NDUFA2; NADH:ubiquinone oxidoreductase subunit A2 (GeneID 4695)
* NDUFA3; NADH:ubiquinone oxidoreductase subunit A3 (GeneID 4696)
* NDUFA4; NDUFA4 mitochondrial complex associated (GeneID 4697)
* NDUFA5; NADH:ubiquinone oxidoreductase subunit A5 (GeneID 4698)
* NDUFA6; NADH:ubiquinone oxidoreductase subunit A6 (GeneID 4700)
* NDUFA7; NADH:ubiquinone oxidoreductase subunit A7 (GeneID 4701)
* NDUFA8; NADH:ubiquinone oxidoreductase subunit A8 (GeneID 4702)
* NDUFA9; NADH:ubiquinone oxidoreductase subunit A9 (GeneID 4704)
* NDUFA10; NADH:ubiquinone oxidoreductase subunit A10 (GeneID 4705)
* NDUFAB1; NADH:ubiquinone oxidoreductase subunit AB1 (GeneID 4706)
* NDUFA11; NADH:ubiquinone oxidoreductase subunit A11 (GeneID 126328)
* NDUFA12; NADH:ubiquinone oxidoreductase subunit A12 (GeneID 55967)
* NDUFA13; NADH:ubiquinone oxidoreductase subunit A13 (GeneID 51079)
* NDUFB1; NADH:ubiquinone oxidoreductase subunit B1 (GeneID 4707)
* NDUFB2; NADH:ubiquinone oxidoreductase subunit B2 (GeneID 4708)
* NDUFB3; NADH:ubiquinone oxidoreductase subunit B3 (GeneID 4709)
* NDUFB4; NADH:ubiquinone oxidoreductase subunit B4 (GeneID 4710)
* NDUFB5; NADH:ubiquinone oxidoreductase subunit B5 (GeneID 4711)
* NDUFB6; NADH:ubiquinone oxidoreductase subunit B6 (GeneID 4712)
* NDUFB7; NADH:ubiquinone oxidoreductase subunit B7 (GeneID 4713)
* NDUFB8; NADH:ubiquinone oxidoreductase subunit B8 (GeneID 4714)
* NDUFB9; NADH:ubiquinone oxidoreductase subunit B9 (GeneID 4715)
* NDUFB10; NADH:ubiquinone oxidoreductase subunit B10 (GeneID 4716)
* NDUFB11; NADH:ubiquinone oxidoreductase subunit B11 (GeneID 54539)
* NDUFC1; NADH:ubiquinone oxidoreductase subunit C1 (GeneID 4717)
* NDUFC2; NADH:ubiquinone oxidoreductase subunit C2 (GeneID 4718)

Network maps
* Parkinson disease (nt06463)
* Pathways of neurodegeneration (nt06466)

Pathways
* Parkinson disease (hsa05012)

Diseases
* Parkinson disease (H00057)

References
* Franco-Iborra S et al. The Parkinson Disease Mitochondrial Hypothesis: Where Are We at? Neuroscientist 22:266-77 (2016) doi:10.1177/1073858415574600
* Chu CT et al. Apoptosis inducing factor mediates caspase-independent 1-methyl-4-phenylpyridinium toxicity in dopaminergic cells. J Neurochem 94:1685-95 (2005) doi:10.1111/j.1471-4159.2005.03329.x
* Bose A and Beal MF. Mitochondrial dysfunction in Parkinson's disease. J Neurochem 139 Suppl 1:216-231 (2016) doi:10.1111/jnc.13731
